SynGO synapse annotation of Sparc
Organism: Rattus norvegicus
Type: Gene Ontology causal activity model
Rationale: SPARC antagonizes Hevin/SPARCL1 (Fig. 4C), a protein, which is locally required synapse formation (SynGO ID 1004) (Sing et al (2016), PMID: 26771491), at retinocollicular synapses. 20/11/2017 Pim - Note this protein is secreted from glial cells and is a regulator of synapse formation.. Experimental description: "RGCs were purified by sequential immunopanning to greater than 99.5% purity from P5 to P7 Sprague-Dawley rats (Charles River)...", p E448
Gene products: Sparc

Annotated activities:
1. activity of Sparc [cell-based assay, confocal microscopy, immunodetection assay, pharmacological assay: PMID 21788491]
   part of: regulation of synapse organization (occurs in glutamatergic synapse (part of midbrain)) [PMID 21788491]